Organism: Mus musculus

Receptors in cell-cell communication lists:
- Flrt1 (Leucine-rich repeat transmembrane protein FLRT1): listed by ConnectomeDB2025; PMID 26633812
- Flrt2 (Leucine-rich repeat transmembrane protein FLRT2): listed by ConnectomeDB2025; PMID 21673655, 26633812
- Flrt3 (Leucine-rich repeat transmembrane protein FLRT3): listed by ConnectomeDB2025; PMID 26633812
- Robo4 (Roundabout homolog 4): listed by ConnectomeDB2025; inferred from the human pair; PMID 21238923

Ligand: Unc5b
Protein name: Netrin receptor UNC5B